A human gene variant entry

## Variations
* mutations; OmimVar: 602686

## Networks
* Regulation of kinetochore-microtubule interactions (nt06515)

## Diseases
* Prostate cancer (H00024)

This variant is MAD1L1 mutation.
KEGG variant 8379v1, Homo sapiens
Type: Loss of function
Gene: MAD1L1  mitotic spindle assembly checkpoint protein MAD1 isoform a

## References
* Tsukasaki K et al. Mutations in the mitotic check point gene, MAD1L1, in human cancers. Oncogene 20:3301-5 (2001) PMID:11423979
